A compound

[Reactions]
* Palmitoyl-CoA + Glycoprotein <=> CoA + this compound (R01952)

The compound described above: N-Palmitoylglycoprotein
KEGG compound C03412

[Cross-references]
* PubChem: 6241
